# Cytomegalovirus envelope glycoprotein UL131A
KEGG ortholog K25800
Symbol: UL131A

Functional classification:
- KEGG Orthology (KO) > Brite Hierarchies > Viral protein families > Viral proteins
- Viral proteins > dsDNA viruses > Human cytomegalovirus (Human herpesvirus 5)
- Virus entry [br03220.html] > Viral entry protein - human receptor protein interactions

References:
- Adler B et al. Role of human cytomegalovirus UL131A in cell type-specific virus entry and release. J Gen Virol 87:2451-2460 (2006) PMID:16894182
